Reaction: 2-oxoglutarate (MNXM1368744) + ampicillin (MNXM152246) + O2 (MNXM735438) = CO2 (MNXM13) + succinate (MNXM25) + cephalexin (MNXM46059) + H2O (WATER)
Mass and charge balanced.
Compounds:
- 2-oxoglutarate (MNXM1368744; chebi:16810), C5H4O5, charge -2, SMILES O=C([O-])CCC(=O)C(=O)[O-]
- ampicillin (MNXM152246; chebi:28971), C16H19N3O4S, charge 0, SMILES CC1(C)S[C@@H]2[C@H](NC(=O)[C@H](N)C3=CC=CC=C3)C(=O)N2[C@H]1C(=O)O
- O2 (MNXM735438; chebi:15379), O2, charge 0, SMILES O=O
- CO2 (MNXM13; chebi:16526), CO2, charge 0, SMILES O=C=O
- succinate (MNXM25; chebi:30031), C4H4O4, charge -2, SMILES O=C([O-])CCC(=O)[O-]
- cephalexin (MNXM46059; chebi:3534), C16H17N3O4S, charge 0, SMILES CC1=C(C(=O)O)N2C(=O)[C@@H](NC(=O)[C@H](N)C3=CC=CC=C3)[C@H]2SC1
- H2O (WATER; mnx:WATER), H2O, charge 0, SMILES [H]O[H]

The same reaction in each source database:
- SABIO-RK: O2 + 2-Oxoglutarate + Ampicillin = H2O + CO2 + Succinate + Cephalexin

Names: deacetoxycephalosporin-C synthase
EC numbers: 1.14.20.1 (deacetoxycephalosporin-C synthase)
Source identifiers: SABIO-RK 7169
MetaNetX MNXR133245
